Curated chemical-gene interactions, Comparative Toxicogenomics Database
Organism: Rattus norvegicus

Interactions in context:
- the compound inhibits the reaction [Taurolithocholic Acid results in decreased activity of ABCC2 protein] (PMID 31300867)
- the compound affects the reaction [[Pilocarpine co-treated with Lithium Chloride] affects the expression of PARP1 protein] (PMID 31396050)
- [Pilocarpine co-treated with Lithium Chloride co-treated with the compound] results in decreased phosphorylation of PEA15 protein (PMID 31396050)
- the compound affects the reaction [[Pilocarpine co-treated with Lithium Chloride] results in increased phosphorylation of RELA protein] (PMID 31396050)

Effects on cell and tissue processes:
- the compound promotes the reaction [[Pilocarpine co-treated with Lithium Chloride] results in increased apoptotic process], in Dentate Gyrus, Astrocytes (PMID 31396050)
- [Pilocarpine co-treated with Lithium Chloride co-treated with the compound] results in increased apoptotic process, in CA1 Region, Hippocampal, Astrocytes (PMID 31396050)
- the compound inhibits the reaction [[Pilocarpine co-treated with Lithium Chloride] results in increased protein poly-ADP-ribosylation], in CA1 Region, Hippocampal, Astrocytes (PMID 31396050)
- the compound promotes the reaction [[Pilocarpine co-treated with Lithium Chloride] results in decreased protein poly-ADP-ribosylation], in Dentate Gyrus, Astrocytes (PMID 31396050)

Compound: 3-chloroacetylindole (MeSH C056007)
